EC 1.14.13.28: 3,9-dihydroxypterocarpan 6a-monooxygenase (BRENDA)
Reaction: (6aR,11aR)-3,9-Dihydroxypterocarpan + NADPH + H+ + O2 = (6aS,11aS)-3,6a,9-Trihydroxypterocarpan + NADP+ + H2O
Class: Oxidoreductases > Acting on paired donors, with incorporation or reduction of molecular oxygen > With NADH or NADPH as one donor, and incorporation of one atom of oxygen into the other donor
Synonyms: 3,9-dihydroxypterocarpan 6a-hydroxylase, oxygenase, 3,9-dihydroxypterocarpan 6alpha-mono-